Pathway: glycine biosynthesis
Organism: Clostridium botulinum (strain Alaska E43 / Type E3)

Class: Amino-acid biosynthesis

Sub-pathway: glycine from L-serine
Step 1 of 1: Serine hydroxymethyltransferase, gene glyA (CLH_1018), UniProt B2V398, EC 2.1.2.1
  (6R)-5,10-methylene-5,6,7,8-tetrahydrofolate + glycine + H2O = (6S)-5,6,7,8-tetrahydrofolate + L-serine [RHEA:15481]
  Cofactors: pyridoxal 5'-phosphate
  Location: Cytoplasm
  Function: Catalyzes the reversible interconversion of serine and glycine with tetrahydrofolate (THF) serving as the one-carbon carrier. This reaction serves as the major source of one-carbon groups required for the biosynthesis of purines, thymidylate, methionine, and other important biomolecules. Also exhibits THF-independent aldolase activity toward beta-hydroxyamino acids, producing glycine and aldehydes, via a retro-aldol mechanism.
  Evidence for the pathway: by sequence model
